2-hydroxy-2-(1H-indol-3-yl)acetonitrile (cpd33907) in ModelSEED biochemistry

formula C10H8N2O, charge 0, mass 172.186; SMILES N#CC(O)c1c[nH]c2ccccc12; InChIKey VGQUBGXRAQAKRE-UHFFFAOYSA-N

MetaCyc CPD-21441

Formed in:
- H2O + dehydro(indole-3-yl)acetonitrile => 2-hydroxy-2-(1H-indol-3-yl)acetonitrile (rxn42049)
- O2 + 3-Indoleacetonitrile + Reduced flavin <=> H2O + H+ + Flavin + 2-hydroxy-2-(1H-indol-3-yl)acetonitrile (rxn44516)
- O2 + 3-Indoleacetaldoxime + Reduced flavin <=> 2 H2O + H+ + Flavin + 2-hydroxy-2-(1H-indol-3-yl)acetonitrile (rxn58726)
Consumed in:
- O2 + 2-hydroxy-2-(1H-indol-3-yl)acetonitrile => H2O2 + indole-3-carbonyl nitrile (rxn59990)